ModE2 regulon
Desulfovibrio desulfuricans G20, RegPrecise 3

Biological process: Molybdopterin biosynthesis; Molybdenum homeostasis
Effector: Molybdenum
Regulator family: ModE
Regulator locus tag: Dde_3511, Dde_3521
Regulog: ModE2 - Desulfovibrionales
Regulator type: Transcription factor
Regulation mode: repressor
Size: 19 genes in 7 operons
Method: comparative genomics reconstruction; positions are relative to the first gene's start codon

Regulated operons:
Operon Dde_3538-Dde_3539
  Site: AATATGCCTGCACAGGCATATG at -66 (score 4.7)
  Dde_3538: molybdopterin binding domain protein
  Dde_3539: aldehyde oxidase and xanthine dehydrogenase molybdopterin binding
Operon Dde_3511
  Site: AATATGCTCAACAAGACATAAC at -99 (score 5.1)
  Dde_3511: Transcriptional regulator, ModE family
Operon Dde_0234-cysW-cysA
  Site: ATTGTGTTTTATTTAGCTGATT at -65 (score 4.4)
  Dde_0234: ABC-type tungstate transport system, periplasmic binding protein
  cysW (Dde_0233): ABC-type tungstate transport system, permease protein
  cysA (Dde_0232): ABC-type tungstate transport system, ATP-binding protein
Operon aor-4
  Site: TTTAGGTTAAAAATAACTTAAT at -196 (score 4.6)
  aor-4 (Dde_2460): Tungsten-containing aldehyde ferredoxin oxidoreductase (EC 1.2.7.-)
Operon Dde_0715-Dde_0716-Dde_0717-,
  Site: GTTCTGCTATTATTAACATATT at -177 (score 5.4)
  Dde_0715: hypothetical protein
  Dde_0716: formate dehydrogenase, alpha subunit
  Dde_0717: formate dehydrogenase, alpha subunit
  , (Dde_0718): formate dehydrogenase, beta subunit
Operon fdnG-Dde_3513-Dde_3514-Dde_3515-fdhD
  Site: GTTGTGTTAATATTAACACATT at -133 (score 5.2)
  fdnG (Dde_3512): formate dehydrogenase alpha subunit
  Dde_3513: formate dehydrogenase, alpha subunit
  Dde_3514: Formate dehydrogenase O beta subunit (EC 1.2.1.2)
  Dde_3515: formate dehydrogenase formation protein FdhE, putative
  fdhD (Dde_3516): Formate dehydrogenase chain D (EC 1.2.1.2)
Operon Dde_0814-fdnG-fdoH
  Site: TTTATGCTTTTTTTAACAAAAA at -109 (score 4.6)
  Dde_0814: hypothetical protein
  fdnG (Dde_0813): formate dehydrogenase, alpha subunit
  fdoH (Dde_0812): formate dehydrogenase, beta subunit
